Reaction: Periplasmic lipopolysaccharide group O:41 with a short O antigen polysaccharide + 99 undecaprenyl diphosphate = 100 Periplasmic O antigen group O:41 polysaccharide with a short chain length (15 repeat units)
Not balanced or not checked.
Compounds:
- Periplasmic lipopolysaccharide group O:41 with a short O antigen polysaccharide (MNXM1092336; biggM:OA41_VL)
- undecaprenyl diphosphate (MNXM1364680; chebi:53042), C55H92O7P2, charge 0, SMILES CC(C)=CCCC(C)=CCCC(C)=CCCC(C)=CCCC(C)=CCCC(C)=CCCC(C)=CCCC(C)=CCCC(C)=CCCC(C)=CCCC(C)=CCOP(=O)(O)OP(=O)(O)O
- Periplasmic O antigen group O:41 polysaccharide with a short chain length (15 repeat units) (MNXM1094376; biggM:udcdpglcnac_a1_3_quinac_a1_3_glc_b1_4_man)

The same reaction in each source database:
- BiGG: 99 Undecaprenyl diphosphate + Periplasmic lipopolysaccharide group O:41 with a short O antigen polysaccharide = 100 Periplasmic O antigen group O:41 polysaccharide with a short chain length (15 repeat units)

Names: O-antigen group O:41 polymerase yielding a very long O antigen chain length (100 repeat units)

Source identifiers: BiGG OA41PVL
MetaNetX MNXR159945
